# References for The Amphotericin B (Amphotericin) Family (TC 1.D.31)

Davis SA., Della Ripa LA., Hu L., Cioffi AG., Pogorelov TV., Rienstra CM. and Burke MD. (2015). C3-OH of Amphotericin B Plays an Important Role in Ion Conductance. J Am Chem Soc. 137(48):15102-4.
Dong, P.T., C. Zong, Z. Dagher, J. Hui, J. Li, Y. Zhan, M. Zhang, M.K. Mansour, and J.X. Cheng. (2021). Polarization-sensitive stimulated Raman scattering imaging resolves amphotericin B orientation in membrane. Sci Adv 7:.
Efimova, S.S., A.I. Malykhina, and O.S. Ostroumova. (2023). Triggering the Amphotericin B Pore-Forming Activity by Phytochemicals. Membranes (Basel) 13:.
Falcón-González, J.M., G. Jiménez-Domínguez, I. Ortega-Blake, and M. Carrillo-Tripp. (2017). Multi-Phase Solvation Model for Biological Membranes: Molecular Action Mechanism of Amphotericin B. J Chem Theory Comput. [Epub: Ahead of Print]
Kumar, N. and N. Madhavan. (2023). Small molecule-derived pH-gated ion transporters. Org Biomol Chem. [Epub: Ahead of Print]
Martínez-Crespo, L. and H. Valkenier. (2022). Transmembrane Transport of Bicarbonate by Anion Receptors. Chempluschem 87: e202200266.
Palacios, D.S., I. Dailey, D.M. Siebert, B.C. Wilcock, and M.D. Burke. (2011). Synthesis-enabled functional group deletions reveal key underpinnings of amphotericin B ion channel and antifungal activities. Proc. Natl. Acad. Sci. USA 108: 6733-6738.